HMG2, hydroxymethylglutaryl-CoA reductase (NADPH) HMG2 (Saccharomyces cerevisiae S288c)
============================================================

Lipid-related gene in the LIPID MAPS Proteome Database (LMP007531). Gene ID 851171. UniProt P12684.

Synonyms: -
Alternate names: hydroxymethylglutaryl-CoA reductase (NADPH) HMG2
EC Number: 1.1.1.34
Catalytic Activity: (R)-mevalonate + CoA + 2 NADP(+) = (S)-3- hydroxy-3-methylglutaryl-CoA + 2 NADPH. {ECO:0000255 PROSITE- ProRule:PRU10003}.
Function: One of 2 isozymes that catalyze the conversion of HMG- CoA to mevalonate. It is the rate-limiting enzyme of the sterol biosynthesis pathway. Involved in ergosterol biosynthesis. {ECO:0000269 PubMed:3526336}.
Pathway: Metabolic intermediate biosynthesis; (R)-mevalonate biosynthesis; (R)-mevalonate from acetyl-CoA: step 3/3.
Similarity: Belongs to the HMG-CoA reductase family. {ECO:0000305}.
Similarity: Contains 1 SSD (sterol-sensing) domain. {ECO:0000255 PROSITE-ProRule:PRU00199}.
Subcellular Location: Endoplasmic reticulum membrane; Multi-pass membrane protein. Nucleus envelope.
KEGG pathways: Terpenoid backbone biosynthesis
GO function: hydroxymethylglutaryl-CoA reductase (NADPH) activity (ISA); NADP binding (IEA)
GO process: coenzyme A metabolic process (IEA); ergosterol biosynthetic process (ISA); isoprenoid biosynthetic process (IEA)
GO component: endoplasmic reticulum membrane (IDA); integral component of membrane (IEA); nuclear envelope (IDA)
Domains: HMG-CoA reductase, N-terminal domain; Hydroxymethylglutaryl-CoA reductase, N-terminal; Hydroxymethylglutaryl-CoA reductase, class I/II; Hydroxymethylglutaryl-CoA reductase, class I/II, NAD/NADP-binding domain; Hydroxymethylglutaryl-CoA reductase, class I/II, catalytic domain; Hydroxymethylglutaryl-CoA reductase, class I/II, conserved site; Hydroxymethylglutaryl-CoA reductase, class I/II, substrate-binding domain; Hydroxymethylglutaryl-CoA reductase, eukaryotic/arcaheal type; Sterol-sensing domain